ECM21 (SGD:S000000197)
Organism: Saccharomyces cerevisiae S288C
Type: Gene Ontology causal activity model

Annotated activities:
- ECM21 acts in ubiquitin-dependent endocytosis (part of cellular response to amino acid stimulus; input THI7) [PMID 31658248]
- ECM21 acts in ubiquitin-dependent endocytosis (part of cellular response to amino acid stimulus; input NRT1) [PMID 31658248]
- ECM21 acts in ubiquitin-dependent endocytosis (part of cellular response to starvation; input MUP1) [PMID 32744498]
- ECM21 acts in ubiquitin-dependent endocytosis (part of cellular response to stress; input LYP1) [PMID 18976803]
- ECM21 acts in ubiquitin-dependent endocytosis (part of cellular response to stress; input THI7) [PMID 31658248]
- ECM21 acts in ubiquitin-dependent endocytosis (part of cellular response to amino acid stimulus; input THI72) [PMID 31658248]
- ECM21 acts in ubiquitin-dependent endocytosis [PMID 18976803]
- ECM21 has ubiquitin protein ligase binding; input RSP5 [PMID 18976803]
Other statements:
- ECM21 (located in cytoplasm) [PMID 14562095]
- ECM21 (located in cytosol) [PMID 26928762]